PMID:27402760_LN_enabled by Akap11 Mmus
Organism: Mus musculus
Type: Gene Ontology causal activity model

Steps, upstream to downstream:
1. activity of Akap11 [mutant phenotype: PMID 27402760]
   is causally upstream of or within renal water homeostasis [mutant phenotype: PMID 27402760]

2. activity of Akap11 [mutant phenotype: PMID 27402760]
   is causally upstream of or within step 3 (intracellular protein localization) [mutant phenotype: PMID 27402760]

3. intracellular protein localization
   input: Aqp2 [PMID 27402760]

4. activity of Akap11 [mutant phenotype: PMID 27402760]
   is causally upstream of or within step 5 (cortical actin cytoskeleton organization) [mutant phenotype: PMID 27402760]

5. cortical actin cytoskeleton organization
   occurs in: inner medullary collecting duct [PMID 27402760]

6. activity of Aqp2 [direct assay: PMID 27402760]
   is causally upstream of or within renal water homeostasis [direct assay: PMID 27402760]
Other statements:
- Aqp2 (active in apical plasma membrane (part of renal principal cell; part of collecting duct)) [direct assay: PMID 27402760]
- Aqp2 (located in cytoplasm (part of renal principal cell; part of collecting duct)) [direct assay: PMID 27402760]
- Aqp2 (located in perinuclear region of cytoplasm (part of renal principal cell; part of collecting duct)) [direct assay: PMID 27402760]

Gene products: Akap11, Aqp2